Curated chemical-gene interactions, Comparative Toxicogenomics Database
Organism: organism not stated

The compound results in increased phosphorylation of protein:
- MAPK1, MAPK14, MAPK3, RELA (PMID 17539917)

Interactions in context:
- [JZL 184 results in decreased activity of CES1 protein] which results in decreased hydrolysis of the compound (PMID 21049984)
- [Thiophenes results in decreased activity of CES1 protein] which results in decreased hydrolysis of the compound (PMID 21049984)
- 2-(2-amino-3-methoxyphenyl)-4H-1-benzopyran-4-one inhibits the reaction [the compound results in increased phosphorylation of MAPK1 protein] (PMID 17539917)
- SB 239063 inhibits the reaction [the compound results in increased phosphorylation of MAPK14 protein] (PMID 17539917)
- 2-(2-amino-3-methoxyphenyl)-4H-1-benzopyran-4-one inhibits the reaction [the compound results in increased phosphorylation of MAPK3 protein] (PMID 17539917)
- 2-(2-amino-3-methoxyphenyl)-4H-1-benzopyran-4-one inhibits the reaction [the compound results in increased phosphorylation of RELA protein] (PMID 17539917)
- SB 239063 inhibits the reaction [the compound results in increased phosphorylation of RELA protein] (PMID 17539917)

Compound: prostaglandin E2 glyceryl ester (MeSH C518978)
